gastrin 17
Homo sapiens, Comparative Toxicogenomics Database, MeSH C013550

Gastrin 17 results in decreased activity of protein:
- NFKB1, RELA (PMID 15623601)

Gastrin 17 results in increased secretion of protein:
- CXCL8 (PMID 15623601)

Gastrin 17 results in decreased expression of protein:
- SELE (PMID 15623601)

Interactions in context:
- [gastrin 17 co-treated with CCKBR protein] results in decreased expression of BIRC2 (PMID 17704804)
- [gastrin 17 co-treated with CCKBR protein] results in decreased expression of BIRC3 (PMID 17704804)
- [gastrin 17 co-treated with CCKBR protein] results in increased expression of IER3 mRNA (PMID 17704804)

Effects on cell and tissue processes:
- CR 2945 inhibits the reaction [gastrin 17 results in decreased apoptotic process], in Esophagus, Cell Line, Tumor (PMID 19153190)
- [gastrin 17 co-treated with CCKBR protein] results in increased apoptotic process, in Colon, Cell Line, Tumor (PMID 17704804)
- gastrin 17 promotes the reaction [[CCKBR protein co-treated with TNF protein] results in increased apoptotic process], in Colon, Cell Line, Tumor (PMID 17704804)
- gastrin 17 promotes the reaction [[Fluorouracil co-treated with CCKBR protein] results in increased apoptotic process], in Colon, Cell Line, Tumor (PMID 17704804)
- gastrin 17 results in decreased apoptotic process, in Esophagus, Cell Line, Tumor (PMID 19153190)
- IER3 mutant form inhibits the reaction [[gastrin 17 co-treated with CCKBR protein] results in increased apoptotic process], in Colon, Cell Line, Tumor (PMID 17704804)
- IER3 mutant form inhibits the reaction [gastrin 17 promotes the reaction [[CCKBR protein co-treated with TNF protein] results in increased apoptotic process]], in Colon, Cell Line, Tumor (PMID 17704804)
- IER3 mutant form inhibits the reaction [gastrin 17 promotes the reaction [[Fluorouracil co-treated with CCKBR protein] results in increased apoptotic process]], in Colon, Cell Line, Tumor (PMID 17704804)
- Indomethacin inhibits the reaction [gastrin 17 results in decreased apoptotic process], in Esophagus, Cell Line, Tumor (PMID 19153190)
- N-(2-cyclohexyloxy-4-nitrophenyl)methanesulfonamide inhibits the reaction [gastrin 17 results in decreased apoptotic process], in Esophagus, Cell Line, Tumor (PMID 19153190)
- SC 791 inhibits the reaction [gastrin 17 results in decreased apoptotic process], in Esophagus, Cell Line, Tumor (PMID 19153190)
